slc45a2 (ZFIN:ZDB-GENE-050208-97)
Organism: Danio rerio
Type: Gene Ontology causal activity model

Annotated activities:
- slc45a2 acts causally upstream of or within developmental pigmentation [mutant phenotype: PMID 9007256]
- slc45a2 acts causally upstream of or within response to light stimulus [mutant phenotype: PMID 23238723]
- slc45a2 acts causally upstream of or within pigmentation [mutant phenotype: PMID 23205854]
- slc45a2 acts causally upstream of or within melanocyte differentiation [mutant phenotype: PMID 24173565]